ACM1 (SGD:S000006188)
GO-CAM causal activity model. Organism: Saccharomyces cerevisiae S288C.

Annotated activities:
- ACM1 acts in negative regulation of protein ubiquitination [direct assay: PMID 18596038]
- ACM1 has ubiquitin-protein transferase inhibitor activity; input CDH1 [direct assay: PMID 18519589]
- ACM1 has ubiquitin-protein transferase inhibitor activity [mutant phenotype: PMID 18498748]
Other statements:
- ACM1 (located in cytoplasm) [direct assay: PMID 18498748]
- ACM1 (located in nucleus) [direct assay: PMID 18498748]